Compound: Flucloxacillin
KEGG compound C11748
Also called: Floxacillin

Properties:
- Formula: C19H17ClFN3O5S
- Exact mass: 453.0561
- Mol weight: 453.87

Comment:
- Same as: D04196

Cross-references:
- CAS: 5250-39-5
- PubChem: 13913
- NIKKAJI: J8.825K
